A KEGG ortholog group

Name of this ortholog: serine/threonine-protein kinase greatwall
KEGG ortholog K16309
Symbol: MASTL, GW
EC: 2.7.11.36

Genes in model organisms:
Homo sapiens (human): MASTL
Mus musculus (house mouse): Mastl
Drosophila melanogaster (fruit fly): gwl
Rattus norvegicus (rat): Mastl
